DNA Binding;DNA-Binding: sequence-specific;TF Gene;TF PPI
Organism: Homo sapiens
Source: Lambert2018, tfcat annot

Members (5):
1. BMAL1, DLX3, ELF1, HOXD10, MNT